Pertussis Toxin
organism not stated, Comparative Toxicogenomics Database, MeSH D037342

Interactions in context:
- Pertussis Toxin inhibits the reaction [[acetophenone co-treated with OR8A1 co-treated with P2RY1] results in increased phosphorylation of MAPK1 protein] (PMID 17472961)
- Pertussis Toxin inhibits the reaction [[acetophenone co-treated with OR8A1 co-treated with P2RY2] results in increased phosphorylation of MAPK1 protein] (PMID 17472961)
- Pertussis Toxin inhibits the reaction [[acetophenone co-treated with OR8A1 co-treated with P2RY1] results in increased phosphorylation of MAPK3 protein] (PMID 17472961)
- Pertussis Toxin inhibits the reaction [[acetophenone co-treated with OR8A1 co-treated with P2RY2] results in increased phosphorylation of MAPK3 protein] (PMID 17472961)
- Pertussis Toxin results in decreased activity of [OXT protein binds to and results in increased activity of OXTR protein] (PMID 12955084)
- Pertussis Toxin inhibits the reaction [Aluminum inhibits the reaction [PTH protein results in increased chemical synthesis of Cyclic AMP]] (PMID 9626627)

Effects on cell and tissue processes:
- Pertussis Toxin inhibits the reaction [[OXT protein binds to and results in increased activity of OXTR protein] which results in decreased cell population proliferation], in HEK293 Cells (PMID 12955084)
- Pertussis Toxin metabolite inhibits the reaction [CCL2 protein promotes the reaction [Serotonin results in increased positive regulation of vascular associated smooth muscle cell proliferation]], in Myocytes, Smooth Muscle, Cells, Cultured (PMID 11455205)
- Pertussis Toxin affects the reaction [Dinoprostone affects the reaction [AGT protein results in increased vasoconstriction]], in Kidney (PMID 10747002)
